# HTLV-1 accessory protein p12I
KEGG ortholog K23069
Symbol: p12I

## Pathways
  Viral genome structure (map03230)
  Viral protein interaction with cytokine and cytokine receptor (map04061)
  Human T-cell leukemia virus 1 infection (map05166)

## Networks
  Human T-cell leukemia virus 1 (HTLV-1) (nt06160)
  JAK-STAT signaling (cancer) (nt06219)
  Calcium signaling (cancer) (nt06220)
  MHC presentation (cancer) (nt06229)
  JAK-STAT signaling (nt06518)
  TCR/BCR signaling (nt06537)
  HTLV-1 p12 to calcineurin signaling pathway (N00490)
  HTLV-1 p12 to Jak-STAT signaling pathway (N00491)
  HTLV-1 p12 to antigen processing and presentation by MHC class I molecules (N00492)

## Functional classification
  KEGG Orthology (KO) > Brite Hierarchies > Viral protein families > Viral proteins
  Viral proteins > ssRNA-RT viruses > Human T-cell leukemia virus
  Viral network perturbations [br03223.html] > Cytokine-cytokine receptor interaction

## References
  Koralnik IJ et al. The p12I, p13II, and p30II proteins encoded by human T-cell leukemia/lymphotropic virus type I open reading frames I and II are localized in three different cellular compartments. J Virol 67:2360-6 (1993) PMID:8445734
